MNXR99629: Folylpolyglutamate synthetase (DHF)

Reaction: H(+) + ADP + Heptaglutamyl folate (DHF) + phosphate = Haxglutamyl folate (DHF) + ATP + L-glutamate
Mass and charge balanced.
Compounds:
- H(+) (MNXM1; mnx:PROTON), H, charge 1, SMILES [H+]
- ADP (MNXM40333; chebi:456216), C10H12N5O10P2, charge -3, SMILES NC1=NC=NC2=C1N=CN2[C@@H]1O[C@H](COP(=O)([O-])OP(=O)([O-])[O-])[C@@H](O)[C@H]1O
- Heptaglutamyl folate (DHF) (MNXM5779; biggM:7dhf), C49H55N13O24, charge -8, SMILES NC1=NC2=C(N=C(CNC3=CC=C(C(=O)N(C(=O)CCC(N)C(=O)[O-])[C@](C(=O)CCC(N)C(=O)[O-])(C(=O)OC(=O)CCC(N)C(=O)[O-])C(C(=O)CCC(N)C(=O)[O-])(C(=O)CCC(N)C(=O)[O-])C(C(=O)[O-])C(=O)CCC(N)C(=O)[O-])C=C3)CN2)C([O-])=N1
- phosphate (MNXM9; chebi:43474), HO4P, charge -2, SMILES [H]OP(=O)([O-])[O-]
- Haxglutamyl folate (DHF) (MNXM3615; biggM:6dhf), C44H49N12O21, charge -7, SMILES NC1=NC2=C(N=C(CNC3=CC=C(C(=O)N(C(=O)CCC(N)C(=O)[O-])[C@](C(=O)CCC(N)C(=O)[O-])(C(=O)OC(=O)CCC(N)C(=O)[O-])C(CC(=O)[O-])(C(=O)CCC(N)C(=O)[O-])C(=O)CCC(N)C(=O)[O-])C=C3)CN2)C([O-])=N1
- ATP (MNXM3; chebi:30616), C10H12N5O13P3, charge -4, SMILES NC1=NC=NC2=C1N=CN2[C@@H]1O[C@H](COP(=O)([O-])OP(=O)([O-])OP(=O)([O-])[O-])[C@@H](O)[C@H]1O
- L-glutamate (MNXM741173; chebi:29985), C5H8NO4, charge -1, SMILES [NH3+][C@@H](CCC(=O)[O-])C(=O)[O-]

The same reaction in each source database:
- BiGG FPGS6 (Folylpolyglutamate synthetase (DHF)): ADP C10H12N5O10P2 + H+ + Phosphate + Heptaglutamyl folate (DHF) = ATP C10H12N5O13P3 + L-Glutamate + Haxglutamyl folate (DHF)
- BiGG FPGS6m (Folylpolyglutamate synthetase (DHF), mitochondrial): ADP C10H12N5O10P2 + H+ + Phosphate + Heptaglutamyl folate (DHF) = ATP C10H12N5O13P3 + L-Glutamate + Haxglutamyl folate (DHF)
